# AVPI1
Organism: Homo sapiens
Identifier: Q5T686
Protein name: Arginine vasopressin-induced protein 1

Regulation collected from pathway and interaction resources:
1. EPAS1 (Endothelial PAS domain-containing protein 1) regulates transcription of AVPI1 [PAZAR; PMID 20061373]
2. Binding partners, no direction known: APP [HINT, InnateDB; PMID 21244100, 21832049]; MDFI [HuRI, IntAct; PMID 21516116, 25416956, 32296183]

Intercellular roles and location: intracellular